One subsystem of OptFlux repository model iCAC490, a genome-scale metabolic model of Clostridium acetobutylicum ATCC 824: 8 reactions and 3 genes.

- ATP + Thiamine ⇌ AMP + Thiamin diphosphate + 0.87 H+ in the cytoplasm. ATP:thiamine diphosphotransferase (EC 2.7.6.2), encoded by Unassigned.
- ATP + 0.39 H+ + Thiamin monophosphate ⇌ ADP + Thiamin diphosphate in the cytoplasm. ATP:thiamin-phosphate phosphotransferase (EC 2.7.4.16), encoded by Unassigned.
- ATP + 4-Amino-5-hydroxymethyl-2-methylpyrimidine ⇌ ADP + 0.7 H+ + 4-Amino-2-methyl-5-phosphomethylpyrimidine in the cytoplasm. ATP:4-amino-5-hydroxymethyl-2-methylpyrimidine 5-phosphotransferase (EC 2.7.1.49), encoded by CAC3095.
- ATP + 0.31 H+ + 4-Amino-2-methyl-5-phosphomethylpyrimidine ⇌ ADP + 2-Methyl-4-amino-5-hydroxymethylpyrimidine diphosphate in the cytoplasm. ATP:4-amino-2-methyl-5-phosphomethylpyrimidine phosphotransferase (EC 2.7.4.7), encoded by CAC3095.
- 0.62 H+ + 4-Methyl-5-(2-phosphoethyl)-thiazole + 2-Methyl-4-amino-5-hydroxymethylpyrimidine diphosphate ⇌ Diphosphate + Thiamin monophosphate in the cytoplasm. 2-methyl-4-amino-5-hydroxymethylpyrimidine-diphosphate:4-methyl-5- (EC 2.5.1.3), encoded by CAC0495|CAC2920.
- 4-Amino-5-hydroxymethyl-2-methylpyrimidine → 1.98 H+ + Aminoimidazole ribotide in the cytoplasm. NaN, encoded by Unassigned.
- Pyruvate + 1.03 H+ + D-Glyceraldehyde 3-phosphate → CO2 + 1-Deoxy-D-xylulose 5-phosphate in the cytoplasm. malonyl-CoA:N-methylanthraniloyl-CoA malonyltransferase (cyclizing), encoded by Unassigned.
- Glycine + 1.09 H+ + L-Cysteine + 1-Deoxy-D-xylulose 5-phosphate ⇌ 3 H2O + CO2 + L-Alanine + 4-Methyl-5-(2-phosphoethyl)-thiazole in the cytoplasm. acyl-CoA:malonyl-CoA C-acyltransferase (decarboxylating, oxoacyl-, encoded by Unassigned.

Subsystem: Thiamine metabolism